Caption: The scheme describing the fabrication process of APS-loaded carbox-GelMA nanoparticles (APS/NPs) and their influence on EMT in breast cancer MCF-7 cells. ARA and GelMA were emulsively blending to form the water-in-oil (W/O) mixture, and then the mixture was catalyzed to form GelMA-based NPs by APS. Meanwhile, ARA was oxidized to produce malonic acid and glutaric acid by APS. The carboxyl groups in malonic acid and glutaric acid could react with the partial free amino group in GelMA to generate the negative charges. After the excessive oil layer was washed by diethyl ether, the carbox-GelMA NPs were produced. The negatively-charged carbox-GelMA NPs could carry the positively-charged APS through electrostatic interaction. The APS/NPs showed high effective induction for EMT in MCF-7 cells in vitro through lysosome pathway and endow MCF-7 cells the metastasic capability to liver in vivo.
Paper: Residual Ammonium Persulfate in Nanoparticles Has Cytotoxic Effects on Cells through Epithelial-Mesenchymal Transition. Chen Song, et al. Sci Rep. 2017;7:11769. PMC5603593, F1
Pathway figure: The scheme describing the fabrication process of APS-loaded carbox-GelMA nanoparticles (APS/NPs) and their influence on EMT in breast cancer MCF-7 cells
